Candidate Homo sapiens genes, from OCR of the figure and alias matching: CPD, XPA, XPC, KEAP1, CAT
Candidate Mus musculus genes, from OCR of the figure and alias matching: Cpd, Xpa, Xpc, Keap1, gp, Cat, 106821731

Caption: Melatonin and its metabolites act as radioprotectors on epidermal keratinocytes and melanocytes. Local melatoninergic system in skin includes sequential transformation of tryptophan to serotonin and melatonin. NAS is both precursor and metabolite of melatonin. Through indolic pathways, melatonin is hydroxylated to 6(OH) M or metabolized to 5-MT. Through kynuric pathway, melatonin is transformed to AFMK. UVB is absorbed in the epidermis inducing oxidative stress and direct DNA damage. Melatonin and its metabolites inhibit oxidative stress and DNA damage induced by UVB (red arrow). In response to oxidative stress, NRF2 is released from Keap (Kelch-like ECH-associated protein) and translocated to the nucleus. This process is stimulated by melatonin and its metabolites (blue arrow). NRF2 binds to ARE (anti-oxidant response element) and further activates detoxifying enzymes and proteins: melatonin and its metabolites also stimulate the production of anti-oxidants (blue arrow) which further reduces UVB-induced damage to melanocytes and keratinocytes (red arrow). UVB-induced DNA damage to the skin promotes p53 expression, which after phosphorylation accumulates in the nucleus and activates the DNA repair process. Melatonin and its metabolites stimulate phosphorylation of p53 at Ser-15 (blue arrow). Melatonin and its metabolites induce repair of DNA damaged by UVB by enhancing the NER core factors: complementation group C (XPC) and complementation group A (XPA)-DNA interactions (blue arrow). HO-1 heme oxygenase 1, SOD superoxide dismutase, GP glutathione peroxidase, NQO2 quinone reductase 2, GR glutathione reductase, CAT catalase, GCS glutamylcysteine synthetase, GSTP1 glutathione-S-transferase
Paper: Melatonin, mitochondria, and the skin. Andrzej T. Slominski, et al. Cell Mol Life Sci. ;74(21):3913-3925. PMC5693733, F3
Pathway figure: Melatonin and its metabolites act as radioprotectors on epidermal keratinocytes and melanocytes
